Protein lipoylation via endogenous pathway in Staphylococcus epidermidis (strain ATCC 35984 / DSM 28319 / BCRC 17069 / CCUG 31568 / BM 3577 / RP62A)

Class: Protein modification

Sub-pathway: protein N(6)-(lipoyl)lysine from octanoyl-[acyl-carrier-protein]
Member: Lipoyl synthase, gene lipA (SERP0511), UniProt Q5HQN7, EC 2.8.1.8
  [[Fe-S] cluster scaffold protein carrying a second [4Fe-4S](2+) cluster] + N(6)-octanoyl-L-lysyl-[protein] + 2 oxidized [2Fe-2S]-[ferredoxin] + 2 S-adenosyl-L-methionine + 4 H(+) = [[Fe-S] cluster scaffold protein] + N(6)-[(R)-dihydrolipoyl]-L-lysyl-[protein] + 4 Fe(3+) + 2 hydrogen sulfide + 2 5'-deoxyadenosine + 2 L-methionine + 2 reduced [2Fe-2S]-[ferredoxin] [RHEA:16585]
  Cofactors: [4Fe-4S] cluster
  Location: Cytoplasm
  Function: Catalyzes the radical-mediated insertion of two sulfur atoms into the C-6 and C-8 positions of the octanoyl moiety bound to the lipoyl domains of lipoate-dependent enzymes, thereby converting the octanoylated domains into lipoylated derivatives.
  Evidence for the pathway: by sequence model
Member: Octanoyl-[GcvH]:protein N-octanoyltransferase, gene lipL (SERP0237), UniProt Q5HRF6, EC 2.3.1.204
  N(6)-octanoyl-L-lysyl-[glycine-cleavage complex H protein] + L-lysyl-[lipoyl-carrier protein] = N(6)-octanoyl-L-lysyl-[lipoyl-carrier protein] + L-lysyl-[glycine-cleavage complex H protein] [RHEA:20213]
  Evidence for the pathway: by sequence model
Member: Octanoyltransferase LipM, gene lipM (SERP1097), UniProt Q5HP16, EC 2.3.1.181
  octanoyl-[ACP] + L-lysyl-[protein] = N(6)-octanoyl-L-lysyl-[protein] + holo-[ACP] + H(+) [RHEA:17665]
  Evidence for the pathway: by sequence model
